3 reactions in ModelSEED biochemistry, ordered through shared intermediates.

1. Copalyl diphosphate <=> PPi + ent-Isokaurene
  ent-copalyl-diphosphate diphosphate-lyase (cyclizing, ent-isokaurene-forming), rxn16741; EC 4.2.3.103
2. NADPH + O2 + H+ + ent-Isokaurene => H2O + NADP + ent-2alpha-Hydroxyisokaurene
  ent-isokaurene,NADPH:oxygen oxidoreductase (hydroxylating), rxn16702; EC 1.14.13.143
3. ent-2alpha-Hydroxyisokaurene => oryzalide A
  unnamed reaction, rxn47050

Name of this MetaCyc pathway: oryzalide A biosynthesis
Classes: Terpenoid Phytoalexin Biosynthesis; Phytoalexin Biosynthesis; Diterpenoid Biosynthesis; Terpenoid Biosynthesis; Secondary Metabolite Biosynthesis